Roxithromycin
organism not stated, Comparative Toxicogenomics Database, MeSH D015575

Roxithromycin results in decreased activity of protein:
- CYP3A4 (PMID 16595573)

Effects on cell and tissue processes:
- Roxithromycin results in decreased leukocyte chemotaxis, in Neutrophils (PMID 15586558)
- Roxithromycin results in decreased neutrophil extravasation, in Neutrophils (PMID 15586558)
